Phenylketonuria
Source: PathBank, through Pathway Commons. Organism: Homo sapiens.
The pairs below are inferred automatically from reactions and complexes. Any citations are for those, not for the pair itself.

Network:
- GOT1 catalyses a step that precedes the step catalysed by FARSA, FARSB; PAH [PMID 9450897, 10727395]; TAT [PMID 6128088, 7460273, 7999802, 27827456].
- GSTZ1 catalyses a step that precedes the step catalysed by FAH [PMID 1998338, 2195095, 5027618, 8364576, 9396740, 10373324 and 5 more].
- HGD catalyses a step that precedes the step catalysed by GSTZ1 [PMID 8782815, 9396740, 10373324, 10876237, 11327815, 12852784 and 4 more].
- HPD catalyses a step that precedes the step catalysed by HGD [PMID 3037254, 5487549, 8782815, 9728330, 10876237, 10942115 and 8 more].
- PAH catalyses a step that precedes the step catalysed by TAT [PMID 3298976, 6128088, 7999802, 8889590, 9642259, 16602095 and 2 more]; YARS1 [PMID 3298976, 8889590, 9642259, 14671330, 16429158].
- TAT catalyses a step that precedes the step catalysed by FARSA, FARSB, PAH, YARS1; GOT1 [PMID 6128088, 7460273, 7999802, 27827456]; HPD [PMID 3037254, 5487549, 6128088, 7999802, 9728330, 10942115 and 7 more].
- Each of water, 4-fumarylacetoacetic acid is consumed under control of FAH.
- dioxygen is consumed under control of HGD, HPD.
- 4-hydroxyphenylpyruvic acid is consumed under control of HPD, TAT.
- Each of L-glutamic acid, keto-phenylpyruvic acid, 2-oxoglutaric acid is consumed under control of GOT1, TAT.
- L-phenylalanine is consumed under control of FARSA, FARSB, GOT1, IL4I1, TAT; PAH [PMID 9450897, 10727395].
- L-tyrosine is consumed under control of IL4I1, YARS1; TAT [PMID 1973834].
- homogentisic acid is consumed under control of HGD.
- 4-maleylacetoacetic acid is consumed under control of GSTZ1.
- sapropterin is consumed under control of PAH.
- Each of water, 4-fumarylacetoacetic acid is used to produce acetoacetic acid, fumaric acid.
- dioxygen is used to produce 4-maleylacetoacetic acid, carbon dioxide, homogentisic acid.
- 4-hydroxyphenylpyruvic acid is used to produce 2-oxoglutaric acid, L-tyrosine, carbon dioxide, homogentisic acid.
- L-glutamic acid is used to produce 2-oxoglutaric acid, L-phenylalanine, L-tyrosine.
- L-phenylalanine is used to produce 4a-hydroxytetrahydrobiopterin [PMID 9450897, 10727395]; L-glutamic acid, ammonia, hydrogen peroxide, keto-phenylpyruvic acid; adenosine 5'-monophosphate [PMID 911815, 1874447, 1998498, 2176490, 2785919, 3170595 and 23 more]; L-tyrosine [PMID 3298976, 4074362, 9450897, 10727395].
- L-tyrosine is used to produce 4-hydroxyphenylpyruvic acid, L-glutamic acid, ammonia, hydrogen peroxide; adenosine 5'-monophosphate [PMID 911815, 1874447, 1998498, 2176490, 2785919, 3170595 and 23 more].
- keto-phenylpyruvic acid is used to produce 2-oxoglutaric acid, L-phenylalanine.
- 2-oxoglutaric acid is used to produce 4-hydroxyphenylpyruvic acid, L-glutamic acid, keto-phenylpyruvic acid.
- homogentisic acid is used to produce 4-maleylacetoacetic acid.
- 4-maleylacetoacetic acid is used to produce 4-fumarylacetoacetic acid.
- sapropterin is used to produce 4a-hydroxytetrahydrobiopterin, L-tyrosine.
- FAH controls production of acetoacetic acid, fumaric acid.
- Each of FARSA, FARSB, YARS1 controls production of adenosine 5'-monophosphate.
- GOT1 controls production of 2-oxoglutaric acid, L-glutamic acid, L-phenylalanine, keto-phenylpyruvic acid.
- GSTZ1 controls production of 4-fumarylacetoacetic acid.
- HGD controls production of 4-maleylacetoacetic acid.
- HPD controls production of carbon dioxide, homogentisic acid.
- IL4I1 controls production of 4-hydroxyphenylpyruvic acid, keto-phenylpyruvic acid; ammonia, hydrogen peroxide [PMID 17356132].
- PAH controls production of 4a-hydroxytetrahydrobiopterin [PMID 8889590, 9450897, 9642259, 10727395]; L-tyrosine [PMID 9450897, 10727395].
- TAT controls production of 2-oxoglutaric acid, 4-hydroxyphenylpyruvic acid, L-glutamic acid, L-phenylalanine, keto-phenylpyruvic acid; L-tyrosine [PMID 1973834].
- water reacts with 4-fumarylacetoacetic acid.
- dioxygen reacts with 4-hydroxyphenylpyruvic acid, homogentisic acid.
- 4-hydroxyphenylpyruvic acid reacts with L-glutamic acid.
- L-glutamic acid reacts with keto-phenylpyruvic acid.
- L-phenylalanine reacts with 2-oxoglutaric acid, sapropterin.
- L-tyrosine reacts with 2-oxoglutaric acid.
- Found in complexes with one another: FARSA, FARSB [PMID 14681455, 20223217].

Genes (11): FAH, FARSA, FARSB, GOT1, GSTZ1, HGD, HPD, IL4I1, PAH, TAT, YARS1
Small molecules (19): 2-oxoglutaric acid; 4-fumarylacetoacetic acid; 4-hydroxyphenylpyruvic acid; 4-maleylacetoacetic acid; 4a-hydroxytetrahydrobiopterin; L-glutamic acid; L-phenylalanine; L-tyrosine; acetoacetic acid; adenosine 5'-monophosphate; ammonia; carbon dioxide; dioxygen; fumaric acid; homogentisic acid; hydrogen peroxide; keto-phenylpyruvic acid; sapropterin; water